MNXR204495: reaction in the MetaNetX namespace

Reaction: cerivastatin-M31 (MNXM1582206) [side 1] = cerivastatin-M31 (MNXM1582206) [side 2]
Mass and charge balanced. Transport between compartments.
Compounds:
- cerivastatin-M31 (MNXM1582206; vmhM:crvsm31), C26H31FNNaO5, charge 0, SMILES COCC1=C(C2=CC=C(F)C=C2)C(C=CC2CC([O-])CC(=O)O2)=C(C(C)C)N=C1C(C)CO.[Na+]

The same reaction in each source database:
- VMH CRVSM31itr: cerivastatin-M31 [cytosol] => cerivastatin-M31 [endoplasmic reticulum]
